partially N-deacetylated poly-beta-1,6-N-acetyl-D-glucosamine (cpd26015) in ModelSEED biochemistry

formula C30H51N4O20R2, charge 1; SMILES *OC[C@H]1O[C@@H](OC[C@H]2O[C@@H](OC[C@H]3O[C@@H](OC[C@H]4O[C@@H](O*)[C@H](NC(C)=O)[C@@H](O)[C@@H]4O)[C@H](NC(C)=O)[C@@H](O)[C@@H]3O)[C@H]([NH3+])[C@@H](O)[C@@H]2O)[C@H](NC(C)=O)[C@@H](O)[C@@H]1O

Synonyms: a partially deacetylated poly-beta-1,6-N-acetyl-D-glucosamine; partially deacetylated poly-beta-1,6-N-acetyl-D-glucosamine

MetaCyc CPD0-1193

Formed in:
- H2O + CPD0-1192 <=> Acetate + partially N-deacetylated poly-beta-1,6-N-acetyl-D-glucosamine (rxn26341)
- partially N-deacetylated poly-beta-1,6-N-acetyl-D-glucosamine [inside] <=> partially N-deacetylated poly-beta-1,6-N-acetyl-D-glucosamine [outside] (rxn29144)
- partially N-deacetylated poly-beta-1,6-N-acetyl-D-glucosamine <=> partially N-deacetylated poly-beta-1,6-N-acetyl-D-glucosamine (rxn60753)